stearate biosynthesis III (fungi) (MetaCyc pathway)

6 reactions in ModelSEED biochemistry, ordered through shared intermediates.

1. H+ + Malonyl-acyl-carrierprotein- + Palmitoyl-ACP <=> CO2 + ACP + 3-Oxostearoyl-[acp]
  Hexadecanoyl-[acyl-carrier-protein]:malonyl-[acyl-carrier-protein]  C-acyltransferase, rxn13851
2. NADP + R-3-hydroxystearoyl-ACPs <=> NADPH + H+ + 3-Oxostearoyl-[acp]
  3-oxo-stearoyl-[acyl-carrier protein] reductase, rxn25718; EC 1.1.1.100
3. R-3-hydroxystearoyl-ACPs <=> H2O + (2E)-Octadecenoyl-[acp]
  3-hydroxystearoyl-[acyl-carrier protein] dehydratase, rxn25719; EC 4.2.1.59
4. NADPH + (2E)-Octadecenoyl-[acp] <=> NADP + Stearoyl-[acyl-carrier protein]
  Enoyl-[acyl-carrier-protein] reductase [NADH], rxn39060
5. CoA + H+ + Stearoyl-[acyl-carrier protein] <=> strcoa + ACP
  unnamed reaction, rxn40849
6. H2O + strcoa => CoA + H+ + ocdca
  Stearoyl-CoA hydrolase, rxn08444; EC 3.1.2.2; dG'0 -6.7 +/- 1.5 kcal/mol (dGPredictor)

Classes: Stearate Biosynthesis; Fatty Acid Biosynthesis; Fatty Acid and Lipid Biosynthesis